Cromolyn Sodium
Gallus gallus, Comparative Toxicogenomics Database, MeSH D004205

Effects on cell and tissue processes:
- Cromolyn Sodium inhibits the reaction [OVAL protein results in increased histamine biosynthetic process], in Lung (PMID 18563360)
- Cromolyn Sodium inhibits the reaction [OVAL protein results in increased leukocyte migration involved in inflammatory response], in Lung (PMID 18563360)
- Cromolyn Sodium inhibits the reaction [OVAL protein results in increased phospholipase A2 activity], in Lung (PMID 18563360)
